fabD, malonyl-CoA-[acyl-carrier-protein] transacylase (Escherichia coli K-12)
============================================================

Lipid-related gene in the LIPID MAPS Proteome Database (LMP007543). Gene ID 945766. UniProt P0AAI9.

Synonyms: ECK1078; JW1078; tfpA
Summary: The fabD gene is part of a fatty acid biosynthesis operon and the malonyl-CoA transacylase is part of a multienzyme fatty acid synthase II complex. [More information is available at EcoCyc: EG11317].
Catalytic Activity: Malonyl-CoA + an [acyl-carrier-protein] = CoA + a malonyl-[acyl-carrier-protein].
Pathway: Lipid metabolism; fatty acid biosynthesis.
Similarity: Belongs to the FabD family. {ECO:0000305}.
KEGG pathways: Fatty acid biosynthesis; Fatty acid biosynthesis, initiation; Fatty acid metabolism; Metabolic pathways
BioCyc pathways: fatty acid biosynthesis initiation I; superpathway of fatty acid biosynthesis I (E. coli); superpathway of fatty acid biosynthesis initiation (E. coli); superpathway of fatty acids biosynthesis (E. coli)
GO function: [acyl-carrier-protein] S-malonyltransferase activity (IMP)
GO process: fatty acid biosynthetic process (IDA)
Domains: Acyl transferase; Acyl transferase domain; Acyl transferase/acyl hydrolase/lysophospholipase; Malonyl-CoA ACP transacylase, ACP-binding; Malonyl_CoA-ACP_transAc; Malonyl_CoA-ACP_transAc_FabD